Reaction: dTDP-3-oxo-4,6-dideoxy-alpha-D-glucose <-> dTDP-3-amino-3,4,6-trideoxy-alpha-D-glucose (SABIO-RK)